CLYBL (Citramalyl-CoA lyase, mitochondrial, Q8N0X4), Homo sapiens
============================================================

Lipid metabolism enzyme curated in SwissLipids (SLP:000001839). Curated reactions: 2.

1. 1 (3S)-citramalyl-CoA => 1 acetyl-CoA + 1 pyruvate (RHEA:22613)
2. 1 (S)-malyl-CoA + 1 H2O => 1 (S)-malate + 1 CoA + 1 H+ (RHEA:38292)